Regulated entity: NEDD4
Type: protein
Organism: Homo sapiens
Identifier: P46934-4
Protein name: E3 ubiquitin-protein ligase NEDD4

Curated causal relations that act on it:
1. SRC (Proto-oncogene tyrosine-protein kinase Src) up-regulates the activity of NEDD4 by phosphorylation at Tyr43 (ILGASDPyVRVTLYD), Tyr585 (DGEKGLDyGGVAREW).
  Evidence (PMID 25292214; Homo sapiens): Activation of c-Src by epidermal growth factor (EGF) also promoted tyrosine phosphorylation and enhanced the activity of NEDD4.